Pathway figure: Targets and pathways associated with the cardioprotective effects of BAC
Paper: Pharmacological effects, molecular mechanisms, and pharmacokinetics of benzoylaconine: a systematic review. Huamei Zhuang, et al. Front Pharmacol. 2025;16(NA). PMC12392121, F3
Candidate Homo sapiens genes, from OCR of the figure and alias matching: ACE2, CD68, MT-CO2, TNF, LDHA, ANGPT2

Caption: Targets and pathways associated with the cardioprotective effects of BAC. The symbols “↓”, “↑”, “┤,” and p denote protein downregulation, upregulation, inhibition, and phosphorylation, respectively. Arrows (“→”) indicate signal transduction or promotion
